COPRS: pathway-derived functional interactions
Reactome functional interaction network. Organism: Homo sapiens.

- COPRS is acted on by [activation, same complex, shared input] PRMT5, WDR77.
- COPRS is acted on by [activation] SMARCA2, SMARCA4, SMARCB1, SMARCC1, SMARCC2.
- COPRS is functionally linked, without direction, to [same complex, shared input] CCND1, CDK4.